Curated chemical-gene interactions, Comparative Toxicogenomics Database (part 21 of 28)
Organism: Homo sapiens

- [the compound Chloride results in increased abundance of the compound] which results in increased phosphorylation of SRC protein (PMID 31468104)
- [the compound Chloride results in increased abundance of the compound] which results in increased expression of SREBF1 mRNA (PMID 36602393)
- [the compound Chloride results in increased abundance of the compound] which results in decreased expression of SRF mRNA (PMID 35301059)
- [the compound Chloride results in increased abundance of the compound] which results in increased expression of SRGN mRNA (PMID 35301059)
- [the compound Chloride results in increased abundance of the compound] which results in increased expression of SRP54 mRNA (PMID 35301059)
- [the compound Chloride results in increased abundance of the compound] which results in decreased expression of SRRM1 mRNA (PMID 35301059)
- 2-bromopalmitate inhibits the reaction [[the compound Chloride results in increased abundance of the compound] which results in increased palmitoylation of SRRM2 protein] (PMID 38195004)
- [the compound Chloride results in increased abundance of the compound] which results in decreased expression of SRRM2 mRNA (PMID 35301059)
- [the compound Chloride results in increased abundance of the compound] which results in increased palmitoylation of SRRM2 protein (PMID 38195004)
- [the compound Chloride results in increased abundance of the compound] which results in increased expression of SRSF1 mRNA (PMID 35301059)
- [the compound Chloride results in increased abundance of the compound] which results in increased expression of SRSF3 mRNA (PMID 35301059)
- [the compound Chloride results in increased abundance of the compound] which results in increased expression of SRSF7 mRNA (PMID 35301059)
- [the compound Chloride results in increased abundance of the compound] which results in decreased expression of SRY mRNA (PMID 35301059)
- [the compound Chloride results in increased abundance of the compound] which results in increased expression of SS18L2 mRNA (PMID 35301059)
- [the compound Chloride results in increased abundance of the compound] which results in decreased expression of SSTR3 mRNA (PMID 35301059)
- [the compound Chloride results in increased abundance of the compound] which results in decreased expression of SSUH2 mRNA (PMID 35301059)
- [the compound Chloride results in increased abundance of the compound] which results in decreased expression of SSX3 mRNA (PMID 35301059)
- [the compound Chloride results in increased abundance of the compound] which results in decreased expression of SSX5 mRNA (PMID 35301059)
- [the compound Chloride results in increased abundance of the compound] which results in decreased expression of SSX9P mRNA (PMID 35301059)
- [the compound Chloride results in increased abundance of the compound] which results in decreased expression of ST3GAL5 mRNA (PMID 35301059)
- 2-bromopalmitate inhibits the reaction [[the compound Chloride results in increased abundance of the compound] which results in increased palmitoylation of ST6GALNAC4 protein] (PMID 38195004)
- [the compound Chloride results in increased abundance of the compound] which results in increased palmitoylation of ST6GALNAC4 protein (PMID 38195004)
- [the compound Chloride results in increased abundance of the compound] which results in increased expression of STAG1 mRNA (PMID 35301059)
- [the compound Chloride results in increased abundance of the compound] which results in increased expression of STARD13 mRNA (PMID 35301059)
- [the compound Chloride results in increased abundance of the compound] which results in decreased expression of STARD5 mRNA (PMID 35301059)
- [the compound Chloride results in increased abundance of the compound] which results in increased expression of STARD7-AS1 mRNA (PMID 35301059)
- [the compound Chloride results in increased abundance of the compound] which results in increased phosphorylation of and affects the localization of STAT1 protein (PMID 32917723)
- MitoTEMPO inhibits the reaction [[the compound Chloride results in increased abundance of the compound] which results in increased phosphorylation of and affects the localization of STAT1 protein] (PMID 32917723)
- Levofloxacin inhibits the reaction [the compound results in increased phosphorylation of STAT3 protein] (PMID 39808652)
- [the compound Chloride results in increased abundance of the compound] which results in increased phosphorylation of STAT5 protein (PMID 36671501)
- [the compound Chloride results in increased abundance of the compound] which results in decreased phosphorylation of STAT6 protein (PMID 32917723)
- MitoTEMPO inhibits the reaction [[the compound Chloride results in increased abundance of the compound] which results in decreased phosphorylation of STAT6 protein] (PMID 32917723)
- [the compound Chloride results in increased abundance of the compound] which results in decreased expression of STATH mRNA (PMID 35301059)
- [the compound Chloride results in increased abundance of the compound] which results in increased expression of STK16 mRNA (PMID 35301059)
- [the compound Chloride results in increased abundance of the compound] which results in increased expression of STMN1 protein (PMID 33040242)
- [the compound Chloride results in increased abundance of the compound] which results in decreased expression of STPG1 mRNA (PMID 35301059)
- [the compound Chloride results in increased abundance of the compound] which results in decreased expression of STRA6 mRNA (PMID 35301059)
- [the compound Chloride results in increased abundance of the compound] which results in decreased expression of STRADA mRNA (PMID 35301059)
- [the compound Chloride results in increased abundance of the compound] which results in decreased expression of STRADB mRNA (PMID 35301059)
- 2-bromopalmitate inhibits the reaction [[the compound Chloride results in increased abundance of the compound] which results in increased palmitoylation of STRAP protein] (PMID 38195004)
- [the compound Chloride results in increased abundance of the compound] which results in increased palmitoylation of STRAP protein (PMID 38195004)
- [the compound Chloride results in increased abundance of the compound] which results in increased expression of STX10 mRNA (PMID 35301059)
- [the compound Chloride results in increased abundance of the compound] which results in increased expression of STX17 mRNA (PMID 35301059)
- [the compound Chloride results in increased abundance of the compound] which results in increased expression of STX6 mRNA (PMID 35301059)
- [the compound Chloride results in increased abundance of the compound] which results in decreased expression of STXBP1 mRNA (PMID 35301059)
- [the compound Chloride results in increased abundance of the compound] which results in increased expression of STXBP5 mRNA (PMID 35301059)
- [the compound Chloride results in increased abundance of the compound] which results in increased expression of STYXL1 mRNA (PMID 35301059)
- [the compound Chloride results in increased abundance of the compound] which results in increased expression of SUCLG2 mRNA (PMID 35301059)
- [the compound Chloride results in increased abundance of the compound] which results in increased expression of SUCO mRNA (PMID 35301059)
- [the compound Chloride results in increased abundance of the compound] which results in increased expression of SUGCT mRNA (PMID 35301059)
- [the compound Chloride results in increased abundance of the compound] which results in increased expression of SUMF1 mRNA (PMID 35301059)
- [the compound Chloride results in increased abundance of the compound] which results in increased expression of SUMO1 mRNA (PMID 31390735)
- [the compound Chloride results in increased abundance of the compound] which results in decreased expression of SUN3 mRNA (PMID 35301059)
- [the compound Chloride results in increased abundance of the compound] which results in decreased expression of SUPT20H mRNA (PMID 35301059)
- [the compound Chloride results in increased abundance of the compound] which results in decreased expression of SUPT3H mRNA (PMID 35301059)
- [the compound Chloride results in increased abundance of the compound] which results in increased expression of SURF1 mRNA (PMID 35301059)
- [the compound Chloride results in increased abundance of the compound] which results in increased expression of SURF4 mRNA (PMID 35301059)
- [the compound Chloride results in increased abundance of the compound] which results in decreased expression of SUSD2 mRNA (PMID 35301059)
- Selenium inhibits the reaction [the compound results in decreased expression of SVIL mRNA] (PMID 34773240)
- [the compound Chloride results in increased abundance of the compound] which results in increased expression of SYCE3 mRNA (PMID 31738976)
- 2-bromopalmitate inhibits the reaction [[the compound Chloride results in increased abundance of the compound] which results in increased palmitoylation of SYNCRIP protein] (PMID 38195004)
- [the compound Chloride results in increased abundance of the compound] which results in decreased expression of SYNCRIP protein (PMID 33040242)
- [the compound Chloride results in increased abundance of the compound] which results in increased palmitoylation of SYNCRIP protein (PMID 38195004)
- [the compound Chloride results in increased abundance of the compound] which results in decreased expression of SYNE1 mRNA (PMID 35301059)
- [the compound Chloride results in increased abundance of the compound] which results in decreased expression of SYNGAP1 mRNA (PMID 35301059)
- [the compound Chloride results in increased abundance of the compound] which results in increased expression of SYNJ2BP-COX16 mRNA (PMID 35301059)
- [the compound Chloride results in increased abundance of the compound] which results in increased expression of SYNM mRNA (PMID 35301059)
- [the compound Chloride results in increased abundance of the compound] which results in decreased expression of SYNPO mRNA (PMID 35301059)
- [the compound Chloride results in increased abundance of the compound] which results in increased expression of SYPL1 mRNA (PMID 35301059)
- [the compound Chloride results in increased abundance of the compound] which results in decreased expression of SYPL2 mRNA (PMID 35301059)
- [the compound Chloride results in increased abundance of the compound] which results in decreased expression of SYVN1 mRNA (PMID 35301059)
- [the compound Chloride results in increased abundance of the compound] which results in decreased expression of TAB3 mRNA (PMID 35301059)
- [the compound Chloride results in increased abundance of the compound] which results in increased expression of TADA1 mRNA (PMID 35301059)
- [the compound Chloride results in increased abundance of the compound] which results in increased expression of TAF1 mRNA (PMID 35301059)
- [the compound Chloride results in increased abundance of the compound] which results in increased expression of TAF1B mRNA (PMID 35301059)
- [the compound Chloride results in increased abundance of the compound] which results in decreased expression of TAF4 mRNA (PMID 35301059)
- [the compound Chloride results in increased abundance of the compound] which results in increased expression of TAFA5 mRNA (PMID 35301059)
- [the compound Chloride results in increased abundance of the compound] which results in decreased expression of TANC2 mRNA (PMID 35301059)
- [the compound Chloride results in increased abundance of the compound] which results in increased expression of TANGO6 mRNA (PMID 35301059)
- [the compound Chloride results in increased abundance of the compound] which results in increased expression of TAOK3 mRNA (PMID 35301059)
- [the compound Chloride results in increased abundance of the compound] which results in increased expression of TAP2 mRNA (PMID 35301059)
- [the compound Chloride results in increased abundance of the compound] which results in increased expression of TARBP1 mRNA (PMID 35301059)
- [the compound Chloride results in increased abundance of the compound] which results in increased expression of TARS3 mRNA (PMID 35301059)
- [the compound Chloride results in increased abundance of the compound] which results in decreased expression of TAS2R20 mRNA (PMID 35301059)
- [the compound Chloride results in increased abundance of the compound] which results in increased expression of TAS2R30 mRNA (PMID 35301059)
- [the compound Chloride results in increased abundance of the compound] which results in increased expression of TASOR mRNA (PMID 35301059)
- [the compound Chloride results in increased abundance of the compound] which results in increased expression of TATDN3 mRNA (PMID 35301059)
- [the compound Chloride results in increased abundance of the compound] which results in increased expression of TAX1BP1 mRNA (PMID 35301059)
- [the compound Chloride results in increased abundance of the compound] which results in increased expression of TBC1D16 mRNA (PMID 35301059)
- [the compound Chloride results in increased abundance of the compound] which results in decreased expression of TBC1D2 mRNA (PMID 35301059)
- [the compound Chloride results in increased abundance of the compound] which results in increased expression of TBC1D22B mRNA (PMID 35301059)
- [the compound Chloride results in increased abundance of the compound] which results in decreased expression of TBC1D24 mRNA (PMID 35301059)
- [the compound Chloride results in increased abundance of the compound] which results in decreased expression of TBC1D27P mRNA (PMID 35301059)
- [the compound Chloride results in increased abundance of the compound] which results in increased expression of TBC1D3P1-DHX40P1 mRNA (PMID 35301059)
- [the compound Chloride results in increased abundance of the compound] which results in increased expression of TCAF1 mRNA (PMID 35301059)
- [the compound Chloride results in increased abundance of the compound] which results in decreased expression of TCEAL2 mRNA (PMID 35301059)
- [the compound Chloride results in increased abundance of the compound] which results in increased expression of TCEANC mRNA (PMID 35301059)
- [the compound Chloride results in increased abundance of the compound] which results in increased expression of TCERG1 mRNA (PMID 35301059)
- [the compound Chloride results in increased abundance of the compound] which results in increased expression of TCF25 mRNA (PMID 35301059)
- [the compound Chloride results in increased abundance of the compound] which results in decreased expression of TCF7 protein (PMID 32522577)
- [the compound Chloride results in increased abundance of the compound] which results in decreased expression of TCF7L1 mRNA (PMID 35301059)
- [the compound Chloride results in increased abundance of the compound] which results in decreased expression of TCF7L2 mRNA (PMID 35301059)
- [the compound Chloride results in increased abundance of the compound] which results in decreased expression of TCHP mRNA (PMID 35301059)
- [the compound Chloride results in increased abundance of the compound] which results in increased expression of TCN1 mRNA (PMID 29741670)
- 2-bromopalmitate inhibits the reaction [[the compound Chloride results in increased abundance of the compound] which results in increased palmitoylation of TCP1 protein] (PMID 38195004)
- [the compound Chloride results in increased abundance of the compound] which results in increased expression of TCP1 protein (PMID 33040242)
- [the compound Chloride results in increased abundance of the compound] which results in increased palmitoylation of TCP1 protein (PMID 38195004)
- [the compound Chloride results in increased abundance of the compound] which results in increased expression of TCTA mRNA (PMID 35301059)
- [the compound Chloride results in increased abundance of the compound] which results in decreased expression of TDRD6 mRNA (PMID 35301059)
- 2-bromopalmitate inhibits the reaction [[the compound Chloride results in increased abundance of the compound] which results in increased palmitoylation of TEAD1 protein] (PMID 38195004)
- [the compound Chloride results in increased abundance of the compound] which results in increased palmitoylation of TEAD1 protein (PMID 38195004)
- 2-bromopalmitate inhibits the reaction [[the compound Chloride results in increased abundance of the compound] which results in increased palmitoylation of TECR protein] (PMID 38195004)
- [the compound Chloride results in increased abundance of the compound] which results in increased palmitoylation of TECR protein (PMID 38195004)
- [the compound Chloride results in increased abundance of the compound] which results in decreased expression of TECTA mRNA (PMID 35301059)
- [the compound Chloride results in increased abundance of the compound] which results in decreased expression of TEDC1 mRNA (PMID 35301059)
- [the compound Chloride results in increased abundance of the compound] which results in increased expression of TEFM mRNA (PMID 35301059)
- [the compound Chloride results in increased abundance of the compound] which results in decreased expression of TEKT1 mRNA (PMID 35301059)
- [the compound Chloride results in increased abundance of the compound] which results in decreased expression of TEKT3 mRNA (PMID 35301059)
- [the compound Chloride results in increased abundance of the compound] which results in decreased expression of TEKT4P2 mRNA (PMID 35301059)
- [the compound Chloride results in increased abundance of the compound] which results in increased expression of TEN1 mRNA (PMID 35301059)
- 2-bromopalmitate inhibits the reaction [[the compound Chloride results in increased abundance of the compound] which results in increased palmitoylation of TENM3 protein] (PMID 38195004)
- [the compound Chloride results in increased abundance of the compound] which results in increased expression of TENM3 mRNA (PMID 35301059)
- [the compound Chloride results in increased abundance of the compound] which results in increased palmitoylation of TENM3 protein (PMID 38195004)
- [the compound Chloride results in increased abundance of the compound] which results in decreased expression of TENT4A mRNA (PMID 35301059)
- [the compound Chloride results in increased abundance of the compound] which results in increased expression of TEP1 mRNA (PMID 35301059)
- [the compound Chloride results in increased abundance of the compound] which results in increased expression of TERF2 mRNA (PMID 35301059)
- [the compound Chloride results in increased abundance of the compound] which results in decreased expression of TET2 mRNA (PMID 35301059)
- [the compound Chloride results in increased abundance of the compound] which results in decreased expression of TEX11 mRNA (PMID 35301059)
- [the compound Chloride results in increased abundance of the compound] which results in increased expression of TEX19 mRNA (PMID 31738976)
- [the compound Chloride results in increased abundance of the compound] which results in increased expression of TEX264 mRNA (PMID 35301059)
- [the compound Chloride results in increased abundance of the compound] which results in decreased expression of TEX50 mRNA (PMID 35301059)
- [the compound Chloride results in increased abundance of the compound] which results in decreased expression of TF mRNA (PMID 36602393)
- TF gene SNP affects the abundance of the compound (PMID 34666587)
- TF protein binds to the compound (PMID 23896426)
- [the compound Chloride results in increased abundance of the compound] which results in increased expression of TFB2M mRNA (PMID 35301059)
- [the compound Chloride results in increased abundance of the compound] which results in increased expression of TFIP11 mRNA (PMID 35301059)
- [the compound Chloride results in increased abundance of the compound] which results in decreased expression of TGFA mRNA (PMID 35301059)
- Fulvestrant inhibits the reaction [the compound results in decreased expression of TGFA mRNA] (PMID 31646340)
- [the compound Chloride results in increased abundance of the compound] which results in decreased expression of TGFB1 mRNA (PMID 30804470, 32917723)
- [the compound Chloride results in increased abundance of the compound] which results in increased expression of TGFB1 mRNA (PMID 36602393, 38195004)
- MitoTEMPO inhibits the reaction [[the compound Chloride results in increased abundance of the compound] which results in decreased expression of TGFB1 mRNA] (PMID 32917723)
- [the compound Chloride results in increased abundance of the compound] which results in decreased expression of TGFB2 mRNA (PMID 30804470)
- [Acetylcysteine co-treated with the compound] results in decreased expression of TGFB3 mRNA (PMID 29408318)
- Acetylcysteine inhibits the reaction [the compound results in increased expression of and results in increased secretion of TGFB3 protein] (PMID 29408318)
- [the compound Chloride results in increased abundance of the compound] which results in increased expression of TGFB3 mRNA (PMID 38195004)
- the compound results in increased expression of and results in increased secretion of TGFB3 protein (PMID 29408318)
- [the compound Chloride results in increased abundance of the compound] which results in decreased expression of TGFBI mRNA (PMID 29741670)
- [the compound Chloride results in increased abundance of the compound] which results in increased expression of TGFBI mRNA (PMID 31738976)
- [Acetylcysteine co-treated with the compound] results in decreased expression of TGFBR1 mRNA (PMID 29408318)
- [the compound Chloride results in increased abundance of the compound] which results in increased expression of TGFBR1 mRNA (PMID 35301059)
- [the compound Chloride results in increased abundance of the compound] which results in increased expression of TGIF2LY mRNA (PMID 35301059)
- [the compound Chloride results in increased abundance of the compound] which results in increased expression of TGIF2-RAB5IF mRNA (PMID 35301059)
- [the compound Chloride results in increased abundance of the compound] which results in decreased expression of TGM3 mRNA (PMID 35301059)
- [the compound Chloride results in increased abundance of the compound] which results in increased expression of THADA mRNA (PMID 35301059)
- [the compound Chloride results in increased abundance of the compound] which results in increased expression of THAP3 mRNA (PMID 35301059)
- [the compound Chloride results in increased abundance of the compound] which results in increased expression of THAP5 mRNA (PMID 35301059)
- [the compound Chloride results in increased abundance of the compound] which results in decreased expression of THBS2 mRNA (PMID 29741670)
- 2-bromopalmitate inhibits the reaction [[the compound Chloride results in increased abundance of the compound] which results in increased palmitoylation of THY1 protein] (PMID 38195004)
- [the compound Chloride results in increased abundance of the compound] which results in increased palmitoylation of THY1 protein (PMID 38195004)
- [the compound Chloride results in increased abundance of the compound] which results in increased expression of TIA1 mRNA (PMID 35301059)
- [the compound Chloride results in increased abundance of the compound] which results in increased expression of TIGAR mRNA (PMID 35301059)
- [the compound Chloride results in increased abundance of the compound] which results in decreased expression of TIMM10B mRNA (PMID 35301059)
- [the compound Chloride results in increased abundance of the compound] which results in increased expression of TIMM13 mRNA (PMID 35301059)
- [the compound Chloride results in increased abundance of the compound] which results in increased expression of TIMM17A mRNA (PMID 35301059)
- [the compound Chloride results in increased abundance of the compound] which results in increased expression of TIMM8A mRNA (PMID 35301059)
- [the compound Chloride results in increased abundance of the compound] which results in decreased expression of TIMP3 mRNA (PMID 29741670)
- [the compound Chloride results in increased abundance of the compound] which results in increased expression of TIPARP mRNA (PMID 35301059)
- [the compound Chloride results in increased abundance of the compound] which results in increased expression of TIPIN mRNA (PMID 35301059)
- the compound results in decreased expression of and affects the localization of TJP1 protein (PMID 32711312)
- [the compound Chloride results in increased abundance of the compound] which results in increased expression of TKT mRNA (PMID 29741670)
- [the compound Chloride results in increased abundance of the compound] which results in increased expression of TKT protein (PMID 33040242)
- [the compound Chloride results in increased abundance of the compound] which results in decreased expression of TLCD1 mRNA (PMID 35301059)
- [the compound Chloride results in increased abundance of the compound] which results in increased expression of TLCD2 mRNA (PMID 35301059)
- [the compound Chloride results in increased abundance of the compound] which results in decreased expression of TLE3 mRNA (PMID 35301059)
- [the compound analog co-treated with Selenium analog co-treated with zinc sulfide analog] results in decreased expression of TLR10 mRNA (PMID 21481475)
- Levofloxacin inhibits the reaction [the compound results in increased expression of TLR4 protein] (PMID 39808652)
- [the compound Chloride results in increased abundance of the compound] which results in decreased expression of TLR7 mRNA (PMID 35301059)
- Fulvestrant inhibits the reaction [the compound results in decreased expression of TM4SF1 mRNA] (PMID 31646340)
- [the compound Chloride results in increased abundance of the compound] which results in decreased expression of TM6SF2 mRNA (PMID 35301059)
- [the compound Chloride results in increased abundance of the compound] which results in increased expression of TM7SF3 mRNA (PMID 35301059)
- 2-bromopalmitate inhibits the reaction [[the compound Chloride results in increased abundance of the compound] which results in increased palmitoylation of TM9SF2 protein] (PMID 38195004)
- [the compound Chloride results in increased abundance of the compound] which results in increased palmitoylation of TM9SF2 protein (PMID 38195004)
- 2-bromopalmitate inhibits the reaction [[the compound Chloride results in increased abundance of the compound] which results in increased palmitoylation of TM9SF3 protein] (PMID 38195004)
- [the compound Chloride results in increased abundance of the compound] which results in increased expression of TM9SF3 mRNA (PMID 35301059)
- [the compound Chloride results in increased abundance of the compound] which results in increased palmitoylation of TM9SF3 protein (PMID 38195004)
- [the compound Chloride results in increased abundance of the compound] which results in increased expression of TMCO4 mRNA (PMID 35301059)
- 2-bromopalmitate inhibits the reaction [[the compound Chloride results in increased abundance of the compound] which results in increased palmitoylation of TMED1 protein] (PMID 38195004)
- [the compound Chloride results in increased abundance of the compound] which results in increased palmitoylation of TMED1 protein (PMID 38195004)
- [the compound Chloride results in increased abundance of the compound] which results in increased expression of TMED3 mRNA (PMID 35301059)
- [the compound Chloride results in increased abundance of the compound] which results in increased expression of TMED9 mRNA (PMID 35301059)
- [the compound Chloride results in increased abundance of the compound] which results in decreased expression of TMEM106A mRNA (PMID 35301059)
- [the compound Chloride results in increased abundance of the compound] which results in increased expression of TMEM120A mRNA (PMID 35301059)
- [the compound Chloride results in increased abundance of the compound] which results in decreased expression of TMEM130 mRNA (PMID 35301059)
- [the compound Chloride results in increased abundance of the compound] which results in decreased expression of TMEM131 mRNA (PMID 35301059)
- [the compound Chloride results in increased abundance of the compound] which results in decreased expression of TMEM132E-DT mRNA (PMID 35301059)
- [the compound Chloride results in increased abundance of the compound] which results in increased expression of TMEM135 mRNA (PMID 35301059)
- [the compound Chloride results in increased abundance of the compound] which results in decreased expression of TMEM138 mRNA (PMID 35301059)
- [the compound Chloride results in increased abundance of the compound] which results in decreased expression of TMEM147-AS1 mRNA (PMID 35301059)
- [the compound Chloride results in increased abundance of the compound] which results in increased expression of TMEM14C mRNA (PMID 35301059)
- [the compound Chloride results in increased abundance of the compound] which results in decreased expression of TMEM150C mRNA (PMID 35301059)
- [the compound Chloride results in increased abundance of the compound] which results in decreased expression of TMEM163 mRNA (PMID 35301059)
- [the compound Chloride results in increased abundance of the compound] which results in increased expression of TMEM167B mRNA (PMID 35301059)
- [the compound Chloride results in increased abundance of the compound] which results in increased expression of TMEM170B mRNA (PMID 35301059)
- [the compound Chloride results in increased abundance of the compound] which results in decreased expression of TMEM171 mRNA (PMID 35301059)
- [the compound Chloride results in increased abundance of the compound] which results in decreased expression of TMEM179B mRNA (PMID 35301059)
- [the compound Chloride results in increased abundance of the compound] which results in increased expression of TMEM181 mRNA (PMID 35301059)

Compound: Cadmium (MeSH D002104)
